Organisms with evidence: Escherichia coli str. K-12 substr. MG1655, Homo sapiens, Saccharomyces cerevisiae, Brassica napus, Mycobacterium tuberculosis H37Rv
Source: MetaCyc
The source copy stores no step order; order and directions below are inferred from shared metabolites.

Reaction steps:
1. coenzyme A + an acetyl-[acp] <=> acetyl-CoA + a soluble [acyl-carrier protein] (EC 2.3.1.38)
   enzyme: acetyl-CoA:ACP transacylase [Escherichia coli], encoded by fabH (b1091); inhibited by pantetheine (competitive), thiolactomycin, coenzyme A (competitive), iodoacetamide, N-ethylmaleimide; located in cytosol
2. malonate + coenzyme A + ATP => malonyl-CoA + AMP + diphosphate (EC 6.2.1.76)
   enzyme: malonate-CoA synthetase, gene not recorded
3. malonyl-CoA + a soluble [acyl-carrier protein] => coenzyme A + a malonyl-[acp] (EC 2.3.1.39)
   enzyme: malonyl CoA-acyl carrier protein transacylase [Homo sapiens], encoded by MCAT (Q8IVS2); located in mitochondrion, membrane
   enzyme: malonyl CoA-acyl carrier protein transacylase, mitochondrial [Saccharomyces cerevisiae], encoded by MCT1 (YOR221C)
   enzyme: [acyl-carrier protein] S-malonyltransferase, gene not recorded
   enzyme: malonyl-CoA:ACP transacylase, gene not recorded
   enzyme: [acyl-carrier-protein] S-malonyltransferase [Escherichia coli], encoded by fabD (b1092); inhibited by coenzyme A (competitive), p-chloromercuribenzoate, a malonyl-[acp] (competitive), iodoacetamide, acetyl-CoA (competitive), N-ethylmaleimide; located in cytosol
   enzyme: [acyl-carrier-protein] S-malonyltransferase, encoded by mmpC (Q8RL73)
   enzyme: [acyl-carrier-protein] S-malonyltransferase [Brassica napus], encoded by Fab D
   enzyme: [acyl-carrier-protein] S-malonyltransferase [Mycobacterium tuberculosis], encoded by fabD
   follows step 4, 1
4. an acetyl-[acp] + a malonyl-[acp] + H+ => a soluble [acyl-carrier protein] + an acetoacetyl-[acp] + CO2 (EC 2.3.1.41, 2.3.1.179)
   enzyme: acetoacetyl-[acyl-carrier-protein] synthase [Saccharomyces cerevisiae], encoded by CEM1 (YER061C)
   enzyme: acetoacetyl-[acp] synthase [Escherichia coli], encoded by fabB (b2323); inhibited by iodoacetamide, thiolactomycin, cerulenin; located in cytosol
   enzyme: acetoacetyl-[acp] synthase [Escherichia coli], encoded by fabF (b1095); inhibited by cerulenin, thiolactomycin; located in cytosol
   enzyme: acetoacetyl-[acp] synthase [Homo sapiens], encoded by OXSM (Q9NWU1); located in cytosol, mitochondrion

Genes (10): fabH, MCAT, MCT1, fabD, mmpC, Fab D, CEM1, fabB, fabF, OXSM

The pathway described above is: fatty acid biosynthesis initiation (mitochondria)

Identifier: PWY66-429
Pathway class: Fatty Acid Biosynthesis Initiation
Linked pathways: an acetoacetyl-[acp] -> octanoyl-[acyl-carrier protein] biosynthesis (mitochondria, yeast)
Expected taxonomic range: Metazoa; Fungi

Summary:
General Background

Fatty acids are key building blocks for the phospholipid components of cell membranes. They are also determinants of intracellular communication in the form of lipid second messengers [PMID 11094259] and fatty acyl moieties of proteins that modify their location and function [PMID 10446384].

There are two basic types of fatty acid biosynthesis systems, named type I and type II. Type I systems are found in lower eukaryotes and animals, while type II systems are found in bacteria, plants [PMID 15952903], parasites of the Apicomplexa phylum [PMID 17112527] and mitochondria [PMID 12882974, 12654921]. Thus both systems operate in animals - the type I system in the cytosol, (see palmitate biosynthesis I (type I fatty acid synthase)), and the type II system in the mitochondria (this pathway).

The main difference between the two systems is that type I systems consist of one (in the case of animals) or two (in the case of fungi) large multifunctional gene products that form a single complex that contains all of the reaction centers required to produce a fatty acid (see fatty acid synthase from Homo sapiens), while in type II systems the different reactions are catalyzed by a series of individual soluble proteins that are each encoded by a discrete gene, and the pathway intermediates are transferred between the enzymes as thioesters of a soluble [acyl-carrier protein].

Fatty acid biosynthesis starts with an initiation sequence that produces an acetoacetyl-[acp], an activated molecule that is used for subsequent elongation reactions, which ultimately produce the final fatty acid products. This pathway describes only the initiation sequence that occurs in the mitochondria.

About This Pathway

The first committed and rate-limiting step in de novo fatty acid biosynthesis is the carboxylation of acetyl-CoA to malonyl-CoA, which is catalyzed in mammals by the two isoforms of EC 6.4.1.2, encoded by the HS05598 and HS01211 genes. These enzymes are dimeric, multifunctional enzymes composed of four distinct domains; a biotin carboxylase (BC) domain, a biotin carboxyl carrier protein (BCCP) domain, the ACC central region, and a carboxyltransferase (CT) domain. The malonyl moiety of malonyl-CoA is then transferred to the mitochondrial acyl-carrier protein by EC 2.3.1.39, encoded by the HS02028 gene [PMID 12882974].

As the two ACC enzymes are considered to be cytosolic, it is not clear how they contribute to fatty acid biosynthesis initiation inside the mitochondria. It has been shown that HS01211 is attached to the mitochondrial membrane facing the cytoplasm, and is thus unlikely to contribute to this pathway. It has been proposed that HS05598 fulfills this role in the mitochondrial FAS system. In addition, it is possible that malonyl-CoA is imported from the cytosol into the mitichondrion matrix.

The initiation of fatty acid biosynthesis requires an acetyl primer. In type I systems the acetyl group is attached to the fatty acid synthase without a need for additional enzymes. Type II systems of bacteria and plants usually require a specialized enzyme (called β-ketoacyl synthase III in prokaryotes and chloroplasts) that accepts acetyl-CoA as the primer. However, such an enzyme has not been identified in mitochondria, and the only mitochondrial β-ketoacyl synthase, which is encoded by the HS07707 gene, can only accept the acetyl primer from acetyl-[acp]. It has not been reported which enzyme is responsible for the acetylation of the acp protein.

Malonyl-[acp] is used as the extender unit throughout the process of mitochondrial fatty acid biosynthesis (see tetradecanoate biosynthesis (mitochondria)), with the malonyl moiety transferred to acyl-[acp] acceptors of varying lentghs. During the initiation process the malonyl group is transferred to the acetyl group primer via a decarboxylative condensation reaction. The product, acetoacetate, marks the end of the fatty acid biosynthesis initiation process. It is subsequently extended by several cycles of the fatty acid synthase, as described in octanoyl-[acyl-carrier protein] biosynthesis (mitochondria, yeast).
